Signalling family: Signaling by Epinephrine
Organism: Homo sapiens
Source: CellPhoneDB v5

Ligand -> receptor pairs (+ joins subunits):
- Epinephrine (made or released through PNMT) -> ADRB2 (ligand-receptor)
- Epinephrine (made or released through PNMT) -> ADRB1 (ligand-receptor)
- Epinephrine (made or released through PNMT) -> ADRA2A (ligand-receptor)
- Epinephrine (made or released through PNMT) -> ADRB3 (ligand-receptor)
- Epinephrine (made or released through PNMT) -> ADRA2B (ligand-receptor)
- Epinephrine (made or released through PNMT) -> ADRA2C (ligand-receptor)
- Epinephrine (made or released through PNMT) -> ADRA1D (ligand-receptor)
- Epinephrine (made or released through PNMT) -> ADRA1A (ligand-receptor)
- Epinephrine (made or released through PNMT) -> ADRA1B (ligand-receptor)

Ligand-side genes: PNMT (Phenylethanolamine N-methyltransferase)
Receptor genes: ADRA1A (Alpha-1A adrenergic receptor); ADRA1B (Alpha-1B adrenergic receptor); ADRA1D (Alpha-1D adrenergic receptor); ADRA2A (Alpha-2A adrenergic receptor); ADRA2B (Alpha-2B adrenergic receptor); ADRA2C (Alpha-2C adrenergic receptor); ADRB1 (Beta-1 adrenergic receptor); ADRB2 (Beta-2 adrenergic receptor); ADRB3 (Beta-3 adrenergic receptor)